Reaction: 2-dehydro-3-deoxy-D-fuconate + H2O = D-fuconate
Mass and charge balanced.
Compounds:
- 2-dehydro-3-deoxy-D-fuconate (MNXM1371576; metacycM:2-DEHYDRO-3-DEOXY-D-FUCONATE), C6H9O5, charge -1, SMILES C[C@@H](O)[C@H](O)/C(O)=C/C(=O)[O-]
- H2O (WATER; mnx:WATER), H2O, charge 0, SMILES [H]O[H]
- D-fuconate (MNXM736562; chebi:35372), C6H11O6, charge -1, SMILES C[C@@H](O)[C@H](O)[C@H](O)[C@@H](O)C(=O)[O-]

The same reaction in each source database:
- MetaCyc: D-fuconate => H2O + 2-dehydro-3-deoxy-D-fuconate

Names: D-fuconate dehydratase
EC numbers: 4.2.1.67 (D-fuconate dehydratase)
Source identifiers: MetaCyc D-FUCONATE-HYDRATASE-RXN
MetaNetX MNXR197886
